Pathway figure: NFKB and MAPK signaling pathway in lumpfish
Paper: Interleukin-1 Ligands and Receptors in Lumpfish (Cyclopterus lumpus L.): Molecular Characterization, Phylogeny, Gene Expression, and Transcriptome Analyses. Håvard Ø. Eggestøl, et al. Front Immunol. 2020;11:502. PMC7144542, F1
Automatic matches of the figure's words to Homo sapiens gene names (unchecked): IL1B, MT-CO2, BPI, CD40, AN, ATM, BLNK, MALT1, RIGI, CD14, 100187907, BTK, CNTF, NGF, EGF, RELA, CXCL12, GEM, BDNF, MOS, PDGFB, TGFB3, PPIA, PSS, MAX, MEF2C, NLK

Caption: Overview of NF-κB and MAPK signaling pathway in lumpfish. (A) NF-κB signaling pathway (modified from KEGG map 04064) and (B) MAPK signaling pathway (modified from KEGG map 04010). The colors of the boxes refers to the respective gene's differential expression upon bacterial exposure and whether or not they are present in the lumpfish transcriptome. Gray—not present, a scale ranging from deep blue (very negative, log2 fold change = −10), through white (neutral, log2 fold change = 0), to brown-red (very positive, log2 fold change = 10) refers to the differentially expressed genes at 24 h. All genes that are identified in lumpfish, but not significant (adjusted p > 0.05) regulated is shown as white boxes. Differently regulated transcripts of the same gene are represented with horizontal bars within the respective gene-box. The 11 most regulated genes at 24 h are shown in the tables in the figure. See , for a full list of DEG at 6 and 24 h post bacterial exposure.
